N(2)-(2-aminocyclohexyl)-N(6)-(3-chlorophenyl)-9-ethyl-9H-purine-2,6-diamine
Homo sapiens, Comparative Toxicogenomics Database, MeSH C469937

N(2)-(2-aminocyclohexyl)-N(6)-(3-chlorophenyl)-9-ethyl-9H-purine-2,6-diamine results in increased expression of protein:
- BCL2L11 (PMID 24444383)
- TP53 (PMID 16140939)

N(2)-(2-aminocyclohexyl)-N(6)-(3-chlorophenyl)-9-ethyl-9H-purine-2,6-diamine results in increased activity of protein:
- CASP3, CASP9 (PMID 16140939)

N(2)-(2-aminocyclohexyl)-N(6)-(3-chlorophenyl)-9-ethyl-9H-purine-2,6-diamine affects the localization of protein:
- CYCS (PMID 16140939)

N(2)-(2-aminocyclohexyl)-N(6)-(3-chlorophenyl)-9-ethyl-9H-purine-2,6-diamine results in decreased expression of protein:
- XIAP (PMID 16140939)

Interactions in context:
- MYC mutant form inhibits the reaction [N(2)-(2-aminocyclohexyl)-N(6)-(3-chlorophenyl)-9-ethyl-9H-purine-2,6-diamine results in increased expression of BCL2L11 protein] (PMID 24444383)
- [N(2)-(2-aminocyclohexyl)-N(6)-(3-chlorophenyl)-9-ethyl-9H-purine-2,6-diamine co-treated with MYC protein] results in increased expression of BCL2L11 protein (PMID 24444383)
- MYC mutant form inhibits the reaction [N(2)-(2-aminocyclohexyl)-N(6)-(3-chlorophenyl)-9-ethyl-9H-purine-2,6-diamine results in increased expression of TP53 protein] (PMID 24444383)
- MYC protein results in increased susceptibility to N(2)-(2-aminocyclohexyl)-N(6)-(3-chlorophenyl)-9-ethyl-9H-purine-2,6-diamine (PMID 24444383)
- [N(2)-(2-aminocyclohexyl)-N(6)-(3-chlorophenyl)-9-ethyl-9H-purine-2,6-diamine co-treated with MYC protein] results in increased expression of TP53 protein (PMID 24444383)

Effects on cell and tissue processes:
- MYC protein promotes the reaction [N(2)-(2-aminocyclohexyl)-N(6)-(3-chlorophenyl)-9-ethyl-9H-purine-2,6-diamine results in increased apoptotic process], in Breast, Cell Line, Tumor (PMID 24444383)
- N(2)-(2-aminocyclohexyl)-N(6)-(3-chlorophenyl)-9-ethyl-9H-purine-2,6-diamine results in increased apoptotic process, in Breast, Cell Line, Tumor (PMID 24444383)
- N(2)-(2-aminocyclohexyl)-N(6)-(3-chlorophenyl)-9-ethyl-9H-purine-2,6-diamine results in decreased cell population proliferation, in Breast, Cell Line, Tumor (PMID 24444383)
